Pathway figure: Human Mammospheres Secrete Hormone-Regulated Active Extracellular Vesicles
Paper: Human Mammospheres Secrete Hormone-Regulated Active Extracellular Vesicles. Esperanza Gonzalez, et al. PLoS One. 2014;9(1):e83955. PMC3880284, F4
Automatic matches of the figure's words to Homo sapiens gene names (unchecked): HSD17B10, BAK1, ANPEP, PROM1, CAT, LTF, ANXA2, MFGE8, ERMN, ALB, AHCY, HSP90AB1, GAPDH, KLHL27, ESPN, ALDOC, MAEA, F8A2

Caption: A list of 37 proteins was recognized by ingenuity pathway analysis software to build a connectivity network. This network was highly associated to cancer (p-value = 5.9E-12) and integrates the data from the list of proteins identified in control (grey-filled circles), in estrogen (green-filled circles), in tamoxifen (red-filled circles) or in both estrogen and tamoxifen (yellow-filled circles) treatments. Some molecules (unfilled) were added by IPA software to complete the pathway. The proteins known to be regulated by estrogen (surrounded by an orange outline), by tamoxifen (surrounded by violet outline) or both (surrounded by blue outline) are also indicated.
